Organism: Haemophilus influenzae (strain 86-028NP)

Member: tRNA (guanine-N(7)-)-methyltransferase, gene trmB (NTHI0459), UniProt Q4QNK0, EC 2.1.1.33
  guanosine(46) in tRNA + S-adenosyl-L-methionine = N(7)-methylguanosine(46) in tRNA + S-adenosyl-L-homocysteine [RHEA:42708]
  Evidence for the pathway: by sequence model

Pathway: N(7)-methylguanine-tRNA biosynthesis (trna modification) in Haemophilus influenzae (strain 86-028NP).
